MNXR106472: 5'-acetylphosphoadenosine acetylhydrolase

Reaction: acetyl-AMP + H2O = 2 H(+) + acetate + AMP
Mass and charge balanced.
Compounds:
- acetyl-AMP (MNXM1103443; chebi:142453), C12H15N5O8P, charge -1, SMILES CC(=O)OP(=O)([O-])OC[C@H]1O[C@@H](N2C=NC3=C2N=CN=C3N)[C@H](O)[C@@H]1O
- H2O (WATER; mnx:WATER), H2O, charge 0, SMILES [H]O[H]
- H(+) (MNXM1; mnx:PROTON), H, charge 1, SMILES [H+]
- acetate (MNXM26; chebi:30089), C2H3O2, charge -1, SMILES CC(=O)[O-]
- AMP (MNXM728294; chebi:456215), C10H12N5O7P, charge -2, SMILES NC1=NC=NC2=C1N=CN2[C@@H]1O[C@H](COP(=O)([O-])[O-])[C@@H](O)[C@H]1O
EC numbers: 3.6.1.20 (5'-acylphosphoadenosine hydrolase)

The same reaction in each source database:
- KEGG R00322 (5'-acetylphosphoadenosine acetylhydrolase): Acetyl adenylate + H2O <=> AMP + Acetate
- ModelSEED rxn00232 (5'-acetylphosphoadenosine acetylhydrolase; 5'-Acetylphosphoadenosine acylhydrolase; R00322): H2O + Acetyl adenylate = AMP + Acetate + 2 H+
